Pathway: gluconeogenesis
Organism: Pseudoalteromonas atlantica (strain T6c / ATCC BAA-1087)

Class: Carbohydrate biosynthesis

Member: Fructose-1,6-bisphosphatase class 1, gene fbp (Patl_0242), UniProt Q15ZB4, EC 3.1.3.11
  beta-D-fructose 1,6-bisphosphate + H2O = beta-D-fructose 6-phosphate + phosphate [RHEA:11064]
  Cofactors: Mg(2+)
  Location: Cytoplasm
  Evidence for the pathway: by sequence model
Member: Glucose-6-phosphate isomerase, gene pgi (Patl_3623), UniProt Q15PR3, EC 5.3.1.9
  alpha-D-glucose 6-phosphate = beta-D-fructose 6-phosphate [RHEA:11816]
  Location: Cytoplasm
  Function: Catalyzes the reversible isomerization of glucose-6-phosphate to fructose-6-phosphate.
  Evidence for the pathway: by sequence model
